3-oxoacyl-[acyl-carrier-protein] reductase (AT1G24360, UniProt P33207)

Organism: Arabidopsis thaliana
EC: 1.1.1.100

Function
3-oxoacyl-[acyl-carrier-protein] reductase is an enzyme in the chloroplast that catalyzes a reaction in fatty acid elongation whereby a 3-oxoacyl-[acp] is converted into a (3R)-3-hydroxyacyl-[acyl-carrier protein].

Reactions catalysed
3-Oxoacyl-[acyl-carrier protein] + NADPH + Hydrogen Ion => (3R)-3-Hydroxyacyl-[acyl-carrier protein]  + NADPH